SynGO synapse annotation of Flot1
Organism: Rattus norvegicus
Type: Gene Ontology causal activity model
Rationale: >10fold-enriched in docked SV fraction (fig. 5) 20/3/2017 Pim - Because enriched in AZ and not in free SV protein is presumably localized to the AZ, and not in co-purifying SVs.. Experimental description: Results: "To isolate docking complexes from **rat brain**, we first prepared synaptosomes and subjected them to limited proteolysis to dissociate pre- and postsynaptic membranes (Figure 1A)."
Gene products: Flot1

Annotated activities:
1. activity of Flot1 [PMID 23622064]
   occurs in: presynaptic active zone (part of glutamatergic synapse (part of brain)) [PMID 23622064]

2. activity of Flot1 [PMID 23622064]
   occurs in: presynaptic active zone (part of GABA-ergic synapse (part of brain)) [PMID 23622064]